Caption: Schematic of the β-cell exocytosis regulatory system. Top: KATP channels is the ATP-sensitive K+ channels, RRP is the readily releasable granule pool, DGP is the docked granule pool, NGP is the restless newcomer granule pool, RGP is the reserve granule pool, TPRi and TPRf are the inactive and activated free target protein pool for RRP, TDPf is the free “target protein” pool for docking and priming. Bottom: cAMP pathway. Ca2+/CaM is Ca2+-bound calmodulin, Synthesis and degradation of cAMP are catalyzed by adenylyl cyclase (AC) and phosphodiesterase (PDE), respectively. AC was activated by stimulatory G protein and Ca2+/CaM and deactivated by inhibited G protein, whereas PDE activity was enhanced by Ca2+/CaM, PKA is the protein kinase A; PKAa is the activated PKA, EPAC is the guanyl exchange protein, EPACa is EPAC activated by cAMP; GLP-1 is glucagon-like peptide-1. Solid lines indicate fluxes, and dashed lines indicate inhibitory or stimulatory effects on currents or fluxes.
Paper: Coupling of metabolic, second messenger pathways and insulin granule dynamics in pancreatic beta-cells: A computational analysis. Leonid E. Fridlyand, et al. Prog Biophys Mol Biol. ;107(2):293-303. PMC4439405, Fig. 1
Pathway figure: The Beta-cell exocytosis regulatory system
